Relations of Homo sapiens SFN in Comparative Toxicogenomics Database, through Pathway Commons
Pathway Commons computed the links between genes from records about chemicals. Many just mean that two genes share a chemical or a treatment in the cited papers.

SFN changes the state of BID [PMID 26894857]; PARP1 [PMID 26894857].
SFN has its expression controlled by NOG [PMID 27188386]; PIK3CA [PMID 20453058]; TET1 [PMID 23940045]; TP53 [PMID 9659898, 10524633, 15016801, 17719541, 17982676, 18778698 and 1 more].
SFN has its state changed by CXCL8 [PMID 25435355, 28238931]; HSPA1A [PMID 25435355, 31730894]; SLC29A1 [PMID 16868479, 17695509, 18383843, 18992248, 25189999]; UHRF1.
SFN is affected by (+)-Tetrandrine [PMID 26822499]; (Z)-3-butylidenephthalide [PMID 23770345]; 17beta-estradiol [PMID 19167446, 22534328, 23019147, 23094148]; 2,3,7,8-tetrachlorodibenzodioxine [PMID 19770486, 27913140]; 2,3-dimethoxynaphthalene-1,4-dione [PMID 17547211]; 4,4'-sulfonyldiphenol [PMID 30616060]; 5-aza-2'-deoxycytidine [PMID 22534328, 25189999]; 5-fluorouracil [PMID 16557594, 16584549, 17982676]; 6-O-methylguanine [PMID 29666243]; 7,12-dimethyltetraphene [PMID 21527772]; Arsenic [PMID 19945496]; BKM120 [PMID 36139627]; Copper [PMID 30911355]; Enterolactone [PMID 19167446]; GW 4064 [PMID 31437187]; Lasiocarpine [PMID 32234424]; Licochalcone B [PMID 33647349]; N,N,N',N'-tetrakis(2-pyridylmethyl)ethylenediamine [PMID 18778698]; N-Nitrosopyrrolidine [PMID 32234424]; N-nitrosodimethylamine [PMID 17547211]; S-(1,2-dichlorovinyl)-L-cysteine [PMID 35811015]; Zinc deficiency [PMID 18593933]; actinomycin D [PMID 21527772]; adefovir pivoxil [PMID 25596134]; aflatoxin B1 [PMID 20106945, 21527772, 21632981, 22100608, 32234424].
SFN is affected by aristolochic acid A [PMID 33212167]; azathioprine [PMID 22623647]; benzene [PMID 33064461]; benzo[a]pyrene [PMID 19770486, 20106945, 21632981, 22316170, 25435355, 25690898 and 3 more]; beta-naphthoflavone [PMID 19737606]; bis(2-chloroethyl) sulfide [PMID 18342354]; bis(2-ethylhexyl) phthalate [PMID 31163220]; bisphenol A [PMID 30903817, 37567409]; bortezomib [PMID 16373703, 20977926]; bucladesine [PMID 22534328]; butan-1-ol [PMID 29432896]; cadmium dichloride [PMID 12160620, 25596134]; calcitriol [PMID 26485663]; cannabidiol [PMID 36519830]; carbamazepine [PMID 25979313]; chelator [PMID 30911355]; chlorambucil [PMID 18092340]; chloroacetaldehyde [PMID 25596134]; chloropicrin [PMID 26352163]; chrysin [PMID 18331776]; cidofovir anhydrous [PMID 25596134]; cisplatin [PMID 21532991, 21924258, 25450742, 25596134, 27392435]; clodronic acid [PMID 25596134]; copper(II) sulfate [PMID 19549813]; coumestrol [PMID 19167446].
SFN is affected by crocidolite asbestos [PMID 29553831]; cyclophosphamide [PMID 21527772]; cyclosporin A [PMID 20106945, 25562108, 25596134, 27989131, 30008028]; diclofenac [PMID 17379860]; dioxygen [PMID 25596134]; dorsomorphin [PMID 27188386]; doxorubicin [PMID 24816189]; entinostat [PMID 27188386]; ethanol [PMID 29432896]; ethyl methanesulfonate [PMID 23649840]; etoposide [PMID 21527772]; formaldehyde [PMID 23649840]; gefitinib [PMID 16685379]; gemcitabine [PMID 25189999]; hydroquinone [PMID 23940045]; ibuprofen [PMID 25596134]; ifosfamide [PMID 25596134]; irinotecan [PMID 16373703]; isobutanol [PMID 29432896]; isoniazide [PMID 30008028]; isoprenaline [PMID 24286936]; ivermectin [PMID 32959892]; kaempferol [PMID 18331776]; lipopolysaccharide [PMID 35811015]; luteolin [PMID 18331776].
SFN is affected by medroxyprogesterone acetate [PMID 22534328]; mercury dibromide [PMID 26272509, 27188386]; methotrexate [PMID 17379860, 21678067]; methyl methanesulfonate [PMID 21527772, 23649840]; methylmercury chloride [PMID 28001369]; nickel atom [PMID 25583101]; obeticholic acid [PMID 27939613]; ochratoxin A [PMID 30008028, 30559759]; p-chloromercuribenzoic acid [PMID 26272509, 27188386]; panobinostat [PMID 26272509, 27188386]; paracetamol [PMID 21420995, 22230336, 29067470]; perfluorononanoic acid [PMID 32588087]; phenylmercury acetate [PMID 26272509, 27188386]; potassium bromate [PMID 30008028, 30559759]; quercetin [PMID 14750173, 18331776, 21632981]; sodium arsenite [PMID 12760830, 29301061, 34032870]; sotorasib [PMID 36139627]; sulforaphane; tetrathiomolybdate(2-) [PMID 37290678]; trametinib [PMID 36139627]; trichostatin A [PMID 24935251, 26272509, 27188386]; urethane [PMID 28818685]; valproic acid [PMID 23179753, 24383497, 24935251, 25979313, 26272509, 27188386 and 3 more]; vorinostat [PMID 27188386].
SFN is in a complex with DNMT1.